SynGO synapse annotation of Akap5
GO-CAM causal activity model. Organism: Rattus norvegicus.
Rationale: Authors show in dissociated hippocampal cultures that AKAP150 plays a crucial role in mediating NMDA-induced AMPA receptor endocytosis. Interaction of AKAP150 and PSD95 is crucial for mediating this process, as a point mutation in PSD95 that prevents binding to AKAP150 is sufficient to prevent the endocytosis of AMPA triggered by NMDA treatment. Moreover, over expression of AKAP150 lacking the binding region to calcineurin, a protein known to be involved in NMDAR-dependent LTD and AMPA receptor endocytosis, also completely prevents the AMPA receptor endocytosis. These results suggest that AKAP150 plays a crucial role in the process by positioning calcineurin in the vicinity of NMDAR by interacting with PSD95. 14.6.2017 Pim - The postulated role of AKAP150 in AMPAR-endocytosis is "Our results suggest that PSD-95's interaction with AKAP150 is critical for NMDAR-triggered AMPAR endocytosis and LTD, possibly because these scaffolds position calcineurin in the appropriate subsynaptic domain." Since AKAP150 is presented as a critical trigger I propose to check the "regulation of...." box.. Experimental description: From M&M: "Mouse AKAP150 cDNA was cloned from total hippocampal RNA (see Supplementary Methods online for further details on these procedures)". "Primary hippocampal neuron cultures were prepared from P0 Sprague-Dawley rat pups as described previously with minor changes." 14/6/2017 Pim - At some point in Fig.7 the authors state "To determine whether AKAP150 binding specifically to calcineurin is required for NMDAR-triggered AMPAR endocytosis, we examined the effects of expressing a form of **mouse** AKAP150 in which the sequence that has been reported to be essential for binding calcineurin (amino acids 613-655) is deleted" (emphasis added). So, part of the evidence is made with a mouse speceis protein. This info is disregarded for this annotation.
Gene products: Akap5

Annotated activities:
1. activity of Akap5 [PMID 19169250]
   part of: regulation of postsynaptic neurotransmitter receptor internalization (occurs in glutamatergic synapse (part of hippocampal formation)) [PMID 19169250]